Deciphering the Intricate Roles of Radiation Therapy and Complement Activation in Cancer
Deciphering the Intricate Roles of Radiation Therapy and Complement Activation in Cancer. Jacob Gadwa, et al. Int J Radiat Oncol Biol Phys. ;108(1):46-55. PMC7857091, F1

Overview of the three complement induction pathways. Terminating with the formation of the membrane attack complex. Regulatory proteins and where they act along the pathway are shown in red.

Candidate Homo sapiens genes, from OCR of the figure and alias matching: C2, C5, MASP2, CR1, CD55, CPN1, C7, C6, C9, CD59, VTN
